TYRP1: pathway-derived functional interactions
Reactome functional interaction network. Organism: Homo sapiens.

TYRP1 is acted on by [expression control] TP53.